Reaction: H2O + DIBOA glucoside <-> beta-D-Glucose + DIBOA (SABIO-RK)
MetaNetX Reaction: MNXR172045

Secale cereale: 4-hydroxy-7-methoxy-3-oxo-3,4-dihydro-2H-1,4-benzoxazin-2-yl glucoside beta-D-glucosidase (EC 3.2.1.182).
  H2O + DIBOA glucoside => DIBOA + beta-D-Glucose; pH 5.5, 30 °C; Vmax 0.00587 katal g^-1, Km(DIBOA glucoside) 0.00119 M
Secale cereale: 4-hydroxy-7-methoxy-3-oxo-3,4-dihydro-2H-1,4-benzoxazin-2-yl glucoside beta-D-glucosidase (EC 3.2.1.182), Q9FYS3. Source: Molecular and structural characterization of hexameric beta-D-glucosidases in wheat and rye (PMID 16751439).
  H2O + DIBOA glucoside => DIBOA + beta-D-Glucose; tissue shoot; rate law Michaelis-Menten; recombinant; pH 5.5, 30 °C; concentration(DIBOA glucoside) 2e-05 to 0.01 M, Km(DIBOA glucoside) 0.0008 M, kcat/Km(DIBOA glucoside) 1.48e+05 M^-1 s^-1, kcat 118 s^-1
  H2O + DIBOA glucoside => DIBOA + beta-D-Glucose; tissue shoot
  H2O + DIBOA glucoside => beta-D-Glucose + DIBOA; tissue shoot
  DIBOA glucoside + H2O => DIBOA + beta-D-Glucose; tissue shoot
  DIBOA glucoside + H2O => beta-D-Glucose + DIBOA; tissue shoot
Triticum aestivum: 4-hydroxy-7-methoxy-3-oxo-3,4-dihydro-2H-1,4-benzoxazin-2-yl glucoside beta-D-glucosidase (EC 3.2.1.182).
  DIBOA glucoside + H2O => DIBOA + beta-D-Glucose; pH 5.5, 30 °C; Vmax 0.00106 katal g^-1, Km(DIBOA glucoside) 0.00134 M
Triticum aestivum: 4-hydroxy-7-methoxy-3-oxo-3,4-dihydro-2H-1,4-benzoxazin-2-yl glucoside beta-D-glucosidase (EC 3.2.1.182), GLU1C (Q1XH04). Source: Molecular and structural characterization of hexameric beta-D-glucosidases in wheat and rye (PMID 16751439).
  DIBOA glucoside + H2O => beta-D-Glucose + DIBOA; tissue shoot; rate law Michaelis-Menten; recombinant; pH 5.5, 30 °C; concentration(DIBOA glucoside) 2e-05 to 0.01 M, Km(DIBOA glucoside) 0.00105 M, kcat/Km(DIBOA glucoside) 1.31e+05 M^-1 s^-1, kcat 137 s^-1
Triticum aestivum: 4-hydroxy-7-methoxy-3-oxo-3,4-dihydro-2H-1,4-benzoxazin-2-yl glucoside beta-D-glucosidase (EC 3.2.1.182), GLU1B (Q1XH05). Source: Molecular and structural characterization of hexameric beta-D-glucosidases in wheat and rye (PMID 16751439).
  DIBOA glucoside + H2O => beta-D-Glucose + DIBOA; tissue shoot; rate law Michaelis-Menten; recombinant; pH 5.5, 30 °C; concentration(DIBOA glucoside) 2e-05 to 0.01 M, Km(DIBOA glucoside) 0.00144 M, kcat/Km(DIBOA glucoside) 1.49e+05 M^-1 s^-1, kcat 214 s^-1
Triticum aestivum: 4-hydroxy-7-methoxy-3-oxo-3,4-dihydro-2H-1,4-benzoxazin-2-yl glucoside beta-D-glucosidase (EC 3.2.1.182), GLU1A (Q1XIR9). Source: Molecular and structural characterization of hexameric beta-D-glucosidases in wheat and rye (PMID 16751439).
  H2O + DIBOA glucoside => DIBOA + beta-D-Glucose; tissue shoot; rate law Michaelis-Menten; recombinant; pH 5.5, 30 °C; kcat/Km(DIBOA glucoside) 3.46e+04 M^-1 s^-1, kcat 48.8 s^-1, Km(DIBOA glucoside) 0.0014 M, concentration(DIBOA glucoside) 2e-05 to 0.01 M
  H2O + DIBOA glucoside => beta-D-Glucose + DIBOA; tissue shoot
  H2O + DIBOA glucoside => DIBOA + beta-D-Glucose; tissue shoot
  DIBOA glucoside + H2O => beta-D-Glucose + DIBOA; tissue shoot
Also curated for: Secale cereale EC 3.2.1.182 4-hydroxy-7-methoxy-3-oxo-3,4-dihydro-2H-1,4-benzoxazin-2-yl glucoside beta-D-glucosidase (PMID 10773341); Triticum aestivum EC 3.2.1.182 4-hydroxy-7-methoxy-3-oxo-3,4-dihydro-2H-1,4-benzoxazin-2-yl glucoside beta-D-glucosidase (PMID 10750901).